Organism: Rhizobium etli (strain CIAT 652)

Sub-pathway: 5-phospho-alpha-D-ribose 1-diphosphate from D-ribose 5-phosphate (route II)
Step 3 of 3: Ribose 1,5-bisphosphate phosphokinase PhnN, gene phnN (RHECIAT_CH0000198), UniProt B3PXI8, EC 2.7.4.23
  alpha-D-ribose 1,5-bisphosphate + ATP = 5-phospho-alpha-D-ribose 1-diphosphate + ADP [RHEA:20109]
  Function: Catalyzes the phosphorylation of ribose 1,5-bisphosphate to 5-phospho-D-ribosyl alpha-1-diphosphate (PRPP).
  Evidence for the pathway: by sequence model

Pathway: 5-phospho-alpha-D-ribose 1-diphosphate biosynthesis (metabolic intermediate biosynthesis) in Rhizobium etli (strain CIAT 652).
